Class: protein

Members:
- tubulin alpha 1a: TUBA1A (tubulin alpha 1a)
- tubulin alpha 4a: TUBA4A (tubulin alpha 4a)
- tubulin beta class I: TUBB (tubulin beta class I)
- tubulin beta 3 class III: TUBB3 (tubulin beta 3 class III)
- tubulin beta 4B class IVb: TUBB4B (tubulin beta 4B class IVb)
- tubulin beta 8 class VIII: TUBB8 (tubulin beta 8 class VIII)

Target family: Tubulins